Ortholog: chlorophyll a/b binding light-harvesting protein PcbF
KEGG ortholog K08923
Symbol: pcbF
